MNXR167369: reaction in the MetaNetX namespace

Reaction: (9Z)-octadecenoyl-CoA + a 1-acyl-sn-glycero-3-phospho-L-serine = 1-acyl-2-(9Z-octadecenoyl)-sn-glycero-3-phospho-L-serine + CoA
Not balanced or not checked.
Compounds:
- (9Z)-octadecenoyl-CoA (MNXM1364155; chebi:57387), C39H64N7O17P3S, charge -4, SMILES CCCCCCCC/C=C\CCCCCCCC(=O)SCCNC(=O)CCNC(=O)[C@H](O)C(C)(C)COP(=O)([O-])OP(=O)([O-])OC[C@H]1O[C@@H](N2C=NC3=C2N=CN=C3N)[C@H](O)[C@@H]1OP(=O)([O-])[O-]
- a 1-acyl-sn-glycero-3-phospho-L-serine (MNXM733045; chebi:64379), C7H12NO9P*, charge -1, SMILES [*]C(=O)OC[C@@H](O)COP(=O)([O-])OC[C@H]([NH3+])C(=O)[O-]
- 1-acyl-2-(9Z-octadecenoyl)-sn-glycero-3-phospho-L-serine (MNXM146783; chebi:75242), C25H44NO10P*, charge -1, SMILES [*]C(=O)OC[C@H](COP(=O)([O-])OC[C@H]([NH3+])C(=O)[O-])OC(=O)CCCCCCC/C=C\CCCCCCCC
- CoA (MNXM727276; chebi:57287), C21H32N7O16P3S, charge -4, SMILES CC(C)(COP(=O)([O-])OP(=O)([O-])OC[C@H]1O[C@@H](N2C=NC3=C2N=CN=C3N)[C@H](O)[C@@H]1OP(=O)([O-])[O-])[C@@H](O)C(=O)NCCC(=O)NCCS

The same reaction in each source database:
- Rhea 37735: a 1-acyl-sn-glycero-3-phospho-L-serine + (9Z)-octadecenoyl-CoA = 1-acyl-2-(9Z-octadecenoyl)-sn-glycero-3-phospho-L-serine + CoA
